Relations of Homo sapiens DRD2 in Comparative Toxicogenomics Database, through Pathway Commons
Pathway Commons computed the links between genes from records about chemicals. Many just mean that two genes share a chemical or a treatment in the cited papers.

DRD2 catalyses a step that precedes the step catalysed by CGA [PMID 17958328, 23071612]; CGB3 [PMID 17958328, 19541795]; CGB5 [PMID 17958328, 19541795]; CGB8 [PMID 17958328, 19541795]; LHB [PMID 17958328, 23071612].
DRD2 changes the state of ARRB2 [PMID 17958328, 25191754]; CARM1 [PMID 17958328, 20360387]; DISC1 [PMID 16293762, 17958328]; ESR1 [PMID 17958328, 20360387]; GLP1R [PMID 17958328, 25191754]; GRK2 [PMID 17958328, 25191754]; HRH2 [PMID 17958328]; INHBA [PMID 17958328, 20074812]; PDE4B [PMID 16293762, 17958328]; PRL [PMID 15286066, 17958328, 20074812]; PTK2 [PMID 12826277, 17958328]; RAP1B [PMID 17958328, 21693435]; TFF1 [PMID 17958328, 20360387].
DRD2 controls expression of POU5F1 [PMID 27920206]; THBS1 [PMID 27717053].
DRD2 controls production of 3',5'-cyclic AMP [PMID 17958328].
DRD2 has its expression controlled by NOG [PMID 27188386]; VDR; ZMYND8 [PMID 26655721].
DRD2 has its state changed by ABCB1 [PMID 1380082, 8804920, 10831489, 12191584, 15710053, 16033416 and 17 more]; ALDH1A1 [PMID 26655721, 27793605]; ALDH1A2 [PMID 10862743, 12547725, 16166285, 16368932, 16818722, 16982809 and 4 more]; ALDH1A3 [PMID 16207763, 16836633, 17473173, 17526768, 18831967, 21138835 and 1 more]; CALY [PMID 19439595, 30753204]; CAT [PMID 11435997, 19439595]; CYP26A1 [PMID 18059332, 26655721]; CYP26B1 [PMID 26655721, 29379198]; CYP2D6 [PMID 1380082, 8804920, 10639689, 10831489, 12191584, 15089809 and 22 more]; CYP3A5 [PMID 1380082, 8804920, 10831489, 12191584, 15710053, 16033416 and 11 more]; DISC1 [PMID 19439595, 26754951]; GDNF [PMID 12213621, 19439595]; HCAR2 [PMID 16386710, 26655721]; HCAR3 [PMID 16386710, 26655721]; HMOX1 [PMID 18799798, 19439595, 21660147, 26655721]; NPPB [PMID 16333235, 20339970]; PPARG [PMID 26655721]; PTGDS [PMID 16386710, 26655721]; PTGS1 [PMID 16386710, 26655721]; RDH10 [PMID 16982809, 26655721]; SDR16C5 [PMID 26655721, 27793605]; SLC18A2 [PMID 18533268, 19439595, 29908239]; SLC22A3 [PMID 2891082, 2901473, 9087973, 9830022, 19439595, 20361897 and 2 more]; SLC29A4 [PMID 19439595, 20858707]; SLC6A3 [PMID 11719704, 16005927, 17250655, 18614672, 19032594, 19439595 and 6 more].
DRD2 has its state changed by SNCA [PMID 17131421, 19032594, 19439595, 22319455, 27026137]; TH [PMID 10661506, 19439595, 19815691, 21310168]; TNF [PMID 14999072, 19439595]; TRAP1 [PMID 19439595, 22319455]; VDR [PMID 19439595, 27450565].
DRD2 is affected by (-)-epigallocatechin 3-gallate [PMID 17958328]; (1S,2R)-5-methoxy-1-methyl-2-(propylamino)tetralin; (R)-noradrenaline; 2-[4-(1,3-benzodioxol-5-ylmethyl)-1-piperazinyl]pyrimidine; Atractylone; Bardoxolone methyl [PMID 28790194]; CGP 52608 [PMID 28238834]; Manganese [PMID 33881537]; N(alpha)-methyl-L-tryptophan [PMID 31054353]; Resveratrol [PMID 23557933]; Thioctic Acid [PMID 20730801]; aflatoxin B1 [PMID 30157460]; all-trans-retinoic acid [PMID 26655721]; antimycin A [PMID 33512557]; aripiprazole; azoxystrobin [PMID 33512557]; benzo[a]pyrene [PMID 27901495]; bromocriptine [PMID 20063113]; cabergoline; calcitriol [PMID 27450565]; chlorpromazine [PMID 23611293]; clozapine; cocaine [PMID 9892293, 11126397, 15010698, 18000554, 18305460, 19723785]; deguelin [PMID 33512557]; dopamine [PMID 31024316].
DRD2 is affected by dorsomorphin [PMID 27188386]; eticlopride(1+) [PMID 2213551, 19996296, 27920206]; fenpyroximate [PMID 33512557]; fluphenazine; haloperidol [PMID 2945998, 7845605, 7878047, 8115415, 8200438, 18295747 and 2 more]; heroin [PMID 11126397]; lurasidone hydrochloride; melittin [PMID 20969853]; methamphetamine [PMID 2891082, 11126397, 11729018, 19940168]; metoclopramide; nafadotride; olanzapine [PMID 10482380, 11198054]; paliperidone palmitate; paracetamol [PMID 26690555]; pergolide [PMID 16129789]; picoxystrobin [PMID 33512557]; piperidines; pramipexole; pyrimidifen [PMID 33512557]; quinpirole [PMID 27920206]; risperidone; ropinirole; spiperone; sulpiride [PMID 8032591]; tebufenpyrad [PMID 33512557].
DRD2 is affected by tetrahydropalmatine; thifluzamide [PMID 33512557]; vorinostat [PMID 27188386].
DRD2 is in a complex with RORA; ZMYND8.